Caption: Schematic diagram contrasting “classic” (“ionic”) versus “signaling” pathways for CTS effects. In the classic pathway, any signaling through the Na+/K+-ATPase requires inhibition of the Na+/K+-ATPase pumping activity, which in turn is accompanied by changes in cytosolic [Na+] and [K+]. As discussed in the text, some authors feel that the caveolar Na+/K+-ATPase may be more sensitive to CTS in terms of enzymatic function. The increases in [Na+] and decreases in [K+] then induce an increase in cytosolic [Ca2+], which, in turn, activates a variety of pathways that have combinations of genomic and nongenomic effects. In contrast, the signaling pathway involves the association of Src with the Na+/K+-ATPase in a caveolar domain. Binding of the CTS to the Na+/K+-ATPase activates Src, which, in turn, transactivates the EGFR and phospholipase C (PLC). This leads to a cascade that involves generation of ROS, activation of mitogen-activated protein kinase (ERK) through activation of its mitogen-activated protein kinase kinase (MEK), activation of PI(3)K, stimulation of endocytosis and activation of Akt as well as activation of protein kinase C. This signaling construct proposes that these steps induce increases in cytosolic [Ca2+] and induce the combinations of genomic and nongenomic effects. Note that whereas both the classic and signaling pathways allow for intervention at the level of CTS binding to the Na+/K+-ATPase [(a), immunoneutralization or pharmacological neutralization], the signaling pathway presents a number of potential targets such as (b) interference with Src activation and EGFR transactivation, (c) PLC activation, (d) MEK activation, (e) ROS generation or scavenging, or (f) PI(3)K activation. Modulation of the signaling pathways at the level of PKC (g), ERK, and Akt might also be possible.
Paper: Endogenous Cardiotonic Steroids: Physiology, Pharmacology, and Novel Therapeutic Targets. Alexei Y. Bagrov, et al. Pharmacol Rev. 2009 Mar;61(1):9-38. PMC2763610, F5
Pathway figure: Endogenous Cardiotonic Steroids: Physiology, Pharmacology, and Novel Therapeutic Targets
